Plastocyanin(Cu+) (cpd30034) in ModelSEED biochemistry

Formed in:
- Plastoquinol + 2 Plastocyanin(Cu2+) <=> 2 H+ + Plastoquinone + 2 Plastocyanin(Cu+) (rxn34200)
- Reducedferredoxin + 2 Plastocyanin(Cu2+) <=> Oxidizedferredoxin + 2 Plastocyanin(Cu+) (rxn34201)
- 2 Plastocyanin(Cu2+) + reduced plastoquinone <=> 2 Plastocyanin(Cu+) + oxidized plastoquinone (rxn35363)
Consumed in:
- Oxidizedferredoxin + 2 hn + 2 Plastocyanin(Cu+) <=> Reducedferredoxin + 2 Plastocyanin(Cu2+) (rxn34263)
- Oxidizedferredoxin + 2 Plastocyanin(Cu+) + 2 photon (406 to 454 nm, indigo/blue) <=> Reducedferredoxin + 2 Plastocyanin(Cu2+) (rxn35365)
- Oxidizedferredoxin + 2 Plastocyanin(Cu+) + 2 photon (662 to 691 nm, red) <=> Reducedferredoxin + 2 Plastocyanin(Cu2+) (rxn35367)